Curated chemical-gene interactions, Comparative Toxicogenomics Database
Organism: Homo sapiens

The compound results in increased expression of mRNA:
- ACADS, ACOT1, ACOT4, ACOT6, ACOT7, AGPAT1, AGPAT2, CD36, CPT2, ELOVL1, ELOVL6, GPAT3, PCK1 (PMID 30611723)
- ACACA, MLXIPL, PNPLA3, SREBF1 (PMID 27180240)
- CYP2B10, CYP2C55 (PMID 28541575)
- CYP2B6, CYP3A4 (PMID 16608920)
- CYP2A6 (PMID 16857725)
- CYP2C8 (PMID 15933212)
- CYP2C9 (PMID 21768169)
- G6PC1 (PMID 31312845)
- NR1I3 (PMID 22664347)

The compound results in decreased expression of mRNA:
- G6PC1, PCK1, SCD, SREBF1 (PMID 21768169)
- FASN (PMID 30364229)
- PDK4 (PMID 27551952)
- THRSP (PMID 31312845)

The compound results in increased activity of protein:
- CYP2B6 (PMID 19202563)
- CYP3A4 (PMID 30364229)
- CYP3A7 (PMID 24144921)
- NR1I2 (PMID 23899473)
- NR1I3 (PMID 15272053)

The compound results in increased expression of protein:
- CYP2B6, CYP3A4 (PMID 21227907)

The compound results in increased expression of:
- CYP2B6 (PMID 22896671)

The compound affects the expression of mRNA:
- FASN (PMID 31312845)

The compound results in decreased expression of protein:
- G6PC1 (PMID 24878338)

The compound affects the localization of protein:
- NR1I3 (PMID 24224465)

The compound affects the localization of protein mutant form:
- NR1I3 (PMID 30364229)

The compound binds to protein:
- NR1I3 (PMID 21778469)

The compound results in decreased activity of protein:
- NR1I3 (PMID 23899473)

The compound results in increased activity of protein alternative form:
- NR1I3 (PMID 21778469)

The compound results in increased activity of protein modified form:
- NR1I3 (PMID 24224465)

The compound results in increased activity of protein mutant form:
- NR1I3 (PMID 23665929)

Interactions in context:
- [the compound co-treated with NR1I3 protein] results in increased expression of ABCG2 mRNA (PMID 22093699)
- the compound promotes the reaction [[NR1I3 protein binds to RXRA protein] which binds to ABCG2 promoter] (PMID 22093699)
- [the compound promotes the reaction [[NR1I3 protein binds to RXRA protein] which binds to ABCG2 promoter]] which results in increased expression of ABCG2 mRNA (PMID 22093699, 22093699)
- [the compound co-treated with Oleic Acid] results in increased expression of ACAA2 mRNA (PMID 30611723)
- [the compound co-treated with Oleic Acid] results in decreased expression of ACACA mRNA (PMID 30611723)
- [the compound co-treated with Oleic Acid] results in decreased expression of ACACB mRNA (PMID 30611723)
- [the compound co-treated with Oleic Acid] results in increased expression of ACADS mRNA (PMID 30611723)
- [the compound co-treated with Oleic Acid] results in increased expression of ACAT1 mRNA (PMID 30611723)
- [the compound co-treated with Oleic Acid] results in increased expression of ACAT2 mRNA (PMID 30611723)
- [the compound co-treated with Oleic Acid] results in increased expression of ACOT12 mRNA (PMID 30611723)
- [the compound co-treated with Oleic Acid] results in increased expression of ACOT4 mRNA (PMID 30611723)
- [the compound co-treated with Oleic Acid] results in increased expression of ACOT6 mRNA (PMID 30611723)
- [the compound co-treated with Oleic Acid] results in increased expression of ACOT7 mRNA (PMID 30611723)
- [the compound co-treated with Oleic Acid] results in decreased expression of ACOT8 mRNA (PMID 30611723)
- [the compound co-treated with Oleic Acid] results in increased expression of ACSL5 mRNA (PMID 30611723)
- [the compound co-treated with Oleic Acid] results in increased expression of AGPAT2 mRNA (PMID 30611723)
- [the compound co-treated with Oleic Acid] results in increased expression of APOA5 mRNA (PMID 30611723)
- [the compound co-treated with Oleic Acid] results in decreased expression of APOB mRNA (PMID 30611723)
- [the compound co-treated with Oleic Acid] results in decreased expression of APOC4 mRNA (PMID 30611723)
- [the compound co-treated with Oleic Acid] results in increased expression of CD36 mRNA (PMID 30611723)
- [the compound co-treated with Oleic Acid] results in decreased expression of CPT2 mRNA (PMID 30611723)
- the compound promotes the reaction [NR1I3 protein results in increased expression of CYP2B10 mRNA] (PMID 17483497)
- [the compound binds to and results in increased activity of NR1I3 protein] which results in increased expression of CYP2B6 mRNA (PMID 18468591)
- [the compound co-treated with Anisomycin co-treated with NR1I3 protein] results in increased expression of CYP2B6 mRNA (PMID 23539296)
- [the compound co-treated with NR1I3 protein alternative form] results in increased expression of CYP2B6 mRNA (PMID 31312845)
- [the compound co-treated with NR1I3 protein mutant form] results in increased expression of CYP2B6 mRNA (PMID 31312845)
- [the compound co-treated with Oleic Acid] results in increased expression of CYP2B6 mRNA (PMID 30611723)
- [the compound results in increased activity of NR1I3 protein] which results in increased expression of CYP2B6 mRNA (PMID 20361990)
- allyl isothiocyanate inhibits the reaction [the compound results in increased activity of CYP2B6 protein] (PMID 25069801)
- allyl isothiocyanate inhibits the reaction [the compound results in increased expression of CYP2B6 mRNA] (PMID 25069801)
- allyl isothiocyanate inhibits the reaction [the compound results in increased expression of CYP2B6 protein] (PMID 25069801)
- allyl isothiocyanate inhibits the reaction [NR1I3 protein promotes the reaction [the compound results in increased expression of CYP2B6 mRNA]] (PMID 25069801)
- benzyloxycarbonylleucyl-leucyl-leucine aldehyde inhibits the reaction [the compound results in increased expression of CYP2B6 mRNA] (PMID 24224465)
- Estradiol inhibits the reaction [the compound results in increased expression of CYP2B6 mRNA] (PMID 21768169)
- ethyl (5-(diethylglycyl)-10,11-dihydro-5H-dibenzo(b,f)azepin-3-yl)carbamate inhibits the reaction [the compound results in increased expression of CYP2B6 mRNA] (PMID 28289823)
- GW 3965 inhibits the reaction [the compound results in increased expression of CYP2B6 mRNA] (PMID 23732298)
- Imidazoles inhibits the reaction [the compound results in increased expression of CYP2B6 mRNA] (PMID 21778469)
- Imidazoles inhibits the reaction [the compound results in increased expression of CYP2B6 protein] (PMID 21778469)
- Ketoconazole inhibits the reaction [the compound results in increased expression of CYP2B6 mRNA] (PMID 16608920)
- lactacystin inhibits the reaction [the compound results in increased expression of CYP2B6 mRNA] (PMID 24224465)
- NR0B1 protein inhibits the reaction [the compound results in increased expression of CYP2B6] (PMID 22896671)
- NR1I3 mutant form inhibits the reaction [the compound results in increased expression of CYP2B6 mRNA] (PMID 21768169)
- NR1I3 mutant form inhibits the reaction [Estradiol inhibits the reaction [the compound results in increased expression of CYP2B6 mRNA]] (PMID 21768169)
- NR1I3 mutant form inhibits the reaction [Progesterone inhibits the reaction [the compound results in increased expression of CYP2B6 mRNA]] (PMID 21768169)
- NR1I3 protein promotes the reaction [the compound results in increased expression of CYP2B6 mRNA] (PMID 25069801)
- [Progesterone co-treated with Estradiol] inhibits the reaction [the compound results in increased expression of CYP2B6 mRNA] (PMID 21768169)
- Progesterone inhibits the reaction [the compound results in increased expression of CYP2B6 mRNA] (PMID 21768169)
- [the compound binds to NR1I3 protein] which binds to CYP2C8 promoter (PMID 15933212)
- the compound promotes the reaction [[NR1I3 protein co-treated with FOXO1 protein co-treated with HNF4A protein co-treated with NCOA1 protein] binds to CYP2C9 promoter] (PMID 21768169)
- Estradiol inhibits the reaction [the compound promotes the reaction [[NR1I3 protein co-treated with FOXO1 protein co-treated with HNF4A protein co-treated with NCOA1 protein] binds to CYP2C9 promoter]] (PMID 21768169)
- Estradiol inhibits the reaction [the compound results in increased expression of CYP2C9 mRNA] (PMID 21768169)
- NR1I3 mutant form inhibits the reaction [the compound results in increased expression of CYP2C9 mRNA] (PMID 21768169)
- NR1I3 mutant form inhibits the reaction [Estradiol inhibits the reaction [the compound results in increased expression of CYP2C9 mRNA]] (PMID 21768169)
- NR1I3 mutant form inhibits the reaction [Progesterone inhibits the reaction [the compound results in increased expression of CYP2C9 mRNA]] (PMID 21768169)
- [Progesterone co-treated with Estradiol] inhibits the reaction [the compound promotes the reaction [[NR1I3 protein co-treated with FOXO1 protein co-treated with HNF4A protein co-treated with NCOA1 protein] binds to CYP2C9 promoter]] (PMID 21768169)
- [Progesterone co-treated with Estradiol] inhibits the reaction [the compound results in increased expression of CYP2C9 mRNA] (PMID 21768169)
- Progesterone inhibits the reaction [the compound promotes the reaction [[NR1I3 protein co-treated with FOXO1 protein co-treated with HNF4A protein co-treated with NCOA1 protein] binds to CYP2C9 promoter]] (PMID 21768169)
- Progesterone inhibits the reaction [the compound results in increased expression of CYP2C9 mRNA] (PMID 21768169)
- [the compound co-treated with Oleic Acid] results in increased expression of CYP2E1 mRNA (PMID 30611723)
- allyl isothiocyanate inhibits the reaction [the compound results in increased expression of CYP3A4 mRNA] (PMID 25069801)
- allyl isothiocyanate inhibits the reaction [NR1I3 protein promotes the reaction [the compound results in increased expression of CYP3A4 mRNA]] (PMID 25069801)
- benzyloxycarbonylleucyl-leucyl-leucine aldehyde inhibits the reaction [the compound results in increased expression of CYP3A4 mRNA] (PMID 24224465)
- Imidazoles inhibits the reaction [the compound results in increased expression of CYP3A4 mRNA] (PMID 21778469)
- Imidazoles inhibits the reaction [the compound results in increased expression of CYP3A4 protein] (PMID 21778469)
- Ketoconazole inhibits the reaction [the compound results in increased expression of CYP3A4 mRNA] (PMID 16608920)
- lactacystin inhibits the reaction [the compound results in increased expression of CYP3A4 mRNA] (PMID 24224465)
- NR1I3 protein promotes the reaction [the compound results in increased expression of CYP3A4 mRNA] (PMID 25069801)
- NR1I3 protein promotes the reaction [the compound results in increased activity of CYP3A7 protein] (PMID 24144921)
- [the compound co-treated with Oleic Acid] results in increased expression of DECR1 mRNA (PMID 30611723)
- [the compound results in increased activity of NR1I3 protein] which results in increased expression of DHCR24 mRNA (PMID 22101211)
- the compound inhibits the reaction [EGF protein results in increased phosphorylation of EGFR protein] (PMID 25625231, 30364229)
- [the compound co-treated with Oleic Acid] results in increased expression of FABP1 mRNA (PMID 30611723)
- [Colforsin co-treated with the compound] results in increased expression of FASN mRNA (PMID 30364229)
- [the compound co-treated with Oleic Acid] results in increased expression of FDFT1 mRNA (PMID 30611723)
- [the compound co-treated with Oleic Acid] results in decreased expression of FDPS mRNA (PMID 30611723)
- the compound inhibits the reaction [FOXO1 protein binds to G6PC1 promoter] (PMID 21768169)
- Estradiol inhibits the reaction [the compound inhibits the reaction [FOXO1 protein binds to G6PC1 promoter]] (PMID 21768169)
- Progesterone inhibits the reaction [the compound inhibits the reaction [FOXO1 protein binds to G6PC1 promoter]] (PMID 21768169)
- Progesterone promotes the reaction [Estradiol inhibits the reaction [the compound inhibits the reaction [FOXO1 protein binds to G6PC1 promoter]]] (PMID 21768169)
- Estradiol inhibits the reaction [the compound results in decreased expression of G6PC1 mRNA] (PMID 21768169)
- NR1I3 mutant form inhibits the reaction [the compound results in decreased expression of G6PC1 mRNA] (PMID 21768169)
- NR1I3 mutant form inhibits the reaction [Estradiol inhibits the reaction [the compound results in decreased expression of G6PC1 mRNA]] (PMID 21768169)
- NR1I3 mutant form inhibits the reaction [Progesterone inhibits the reaction [the compound results in decreased expression of G6PC1 mRNA]] (PMID 21768169)
- [Progesterone co-treated with Estradiol] inhibits the reaction [the compound results in decreased expression of G6PC1 mRNA] (PMID 21768169)
- Progesterone inhibits the reaction [the compound results in decreased expression of G6PC1 mRNA] (PMID 21768169)
- [the compound co-treated with Oleic Acid] results in increased expression of HADH mRNA (PMID 30611723)
- [the compound co-treated with Oleic Acid] results in increased expression of HADHA mRNA (PMID 30611723)
- [the compound co-treated with Oleic Acid] results in increased expression of HADHB mRNA (PMID 30611723)
- [the compound co-treated with Oleic Acid] results in increased expression of HMGCR mRNA (PMID 30611723)
- the compound inhibits the reaction [HNF4A protein binds to PCK1 promoter] (PMID 21768169)
- Estradiol inhibits the reaction [the compound inhibits the reaction [HNF4A protein binds to PCK1 promoter]] (PMID 21768169)
- Progesterone inhibits the reaction [the compound inhibits the reaction [HNF4A protein binds to PCK1 promoter]] (PMID 21768169)
- Progesterone promotes the reaction [Estradiol inhibits the reaction [the compound inhibits the reaction [HNF4A protein binds to PCK1 promoter]]] (PMID 21768169)
- [the compound co-treated with Oleic Acid] results in decreased expression of IL6 mRNA (PMID 30611723)
- [the compound co-treated with Oleic Acid] results in increased expression of LIPC mRNA (PMID 30611723)
- [the compound co-treated with Oleic Acid] results in decreased expression of LPIN2 mRNA (PMID 30611723)
- [the compound co-treated with Oleic Acid] results in decreased expression of LPIN3 mRNA (PMID 30611723)
- [the compound co-treated with Oleic Acid] results in decreased expression of MCAT mRNA (PMID 30611723)
- the compound promotes the reaction [MED1 protein binds to NR1I3 protein] (PMID 31312845)
- the compound promotes the reaction [MED1 protein binds to NR1I3 protein alternative form] (PMID 31312845)
- [the compound co-treated with Oleic Acid] results in decreased expression of MLXIPL mRNA (PMID 30611723)
- the compound promotes the reaction [NCOA1 protein binds to and results in increased activity of NR1H3 protein] (PMID 27551952)
- the compound promotes the reaction [NCOA1 protein binds to NR1I3 protein] (PMID 28289823, 31312845)
- the compound promotes the reaction [NCOA1 protein binds to NR1I3 protein alternative form] (PMID 31312845)
- the compound promotes the reaction [NR1I3 protein modified form binds to NCOA1 protein] (PMID 21924250)
- the compound promotes the reaction [NCOA3 protein binds to NR1I3 protein] (PMID 31312845)
- the compound promotes the reaction [NR1I3 protein binds to NR0B1 protein] (PMID 22896671)
- [the compound co-treated with Oleic Acid] results in decreased expression of NR1H4 mRNA (PMID 30611723)
- the compound binds to and results in increased activity of and results in increased localization of NR1I3 protein mutant form (PMID 20686338)
- the compound binds to and results in increased activity of NR1I3 protein (PMID 15905360, 15933212, 15990349)
- the compound binds to and results in increased activity of NR1I3 protein alternative form (PMID 21227907)
- the compound binds to and results in increased activity of NR1I3 protein SNP (PMID 15990349)
- the compound inhibits the reaction [androstan-3-ol binds to and results in decreased activity of NR1I3 protein alternative form] (PMID 21778469)
- the compound inhibits the reaction [ethyl (5-(diethylglycyl)-10,11-dihydro-5H-dibenzo(b,f)azepin-3-yl)carbamate results in decreased activity of NR1I3 protein] (PMID 31312845)
- the compound inhibits the reaction [Imidazoles binds to and results in decreased activity of NR1I3 protein alternative form] (PMID 21778469)
- the compound inhibits the reaction [PK 11195 results in decreased activity of NR1I3 protein] (PMID 24224465)
- the compound inhibits the reaction [T0901317 results in decreased activity of NR1I3 protein] (PMID 23665929)
- the compound promotes the reaction [SRC protein binds to NR1I3 protein] (PMID 24224465)
- Acriflavine inhibits the reaction [the compound results in increased activity of NR1I3 protein] (PMID 30818834)
- aroclor 1260 inhibits the reaction [the compound results in increased activity of NR1I3 protein alternative form] (PMID 24812009)
- benzyloxycarbonylleucyl-leucyl-leucine aldehyde inhibits the reaction [the compound affects the localization of NR1I3 protein] (PMID 24224465)
- benzyloxycarbonylleucyl-leucyl-leucine aldehyde inhibits the reaction [the compound results in increased activity of NR1I3 protein modified form] (PMID 24224465)
- Bortezomib inhibits the reaction [the compound results in increased activity of NR1I3 protein] (PMID 30818834)
- Clotrimazole inhibits the reaction [the compound binds to and results in increased activity of NR1I3 protein mutant form] (PMID 20686338)
- [Estradiol co-treated with Progesterone] inhibits the reaction [the compound results in increased activity of NR1I3 protein] (PMID 21768169)
- Estradiol inhibits the reaction [the compound results in increased activity of NR1I3 protein] (PMID 21768169)
- Etoposide inhibits the reaction [the compound results in increased activity of NR1I3 protein] (PMID 30818834)
- Imidazoles inhibits the reaction [the compound results in increased activity of NR1I3 protein alternative form] (PMID 21778469)
- Meclizine inhibits the reaction [the compound results in increased activity of NR1I3 protein] (PMID 15272053)
- metoprine inhibits the reaction [the compound results in increased activity of NR1I3 protein] (PMID 30818834)
- NR1I3 mutant form inhibits the reaction [the compound results in decreased expression of SREBF1 mRNA] (PMID 21768169)
- NR1I3 mutant form inhibits the reaction [Estradiol inhibits the reaction [the compound results in decreased expression of SREBF1 mRNA]] (PMID 21768169)
- NR1I3 mutant form inhibits the reaction [Progesterone inhibits the reaction [the compound results in decreased expression of SREBF1 mRNA]] (PMID 21768169)
- NR1I3 protein results in increased susceptibility to the compound (PMID 40044833)
- Proflavine inhibits the reaction [the compound results in increased activity of NR1I3 protein] (PMID 30818834)
- ST 1481 inhibits the reaction [the compound results in increased activity of NR1I3 protein] (PMID 30818834)
- T0901317 inhibits the reaction [the compound results in increased activity of NR1I3 protein mutant form] (PMID 23665929)
- Trifluridine inhibits the reaction [the compound results in increased activity of NR1I3 protein] (PMID 30818834)
- [the compound co-treated with Oleic Acid] results in increased expression of PCK1 mRNA (PMID 30611723)
- Estradiol inhibits the reaction [the compound results in decreased expression of PCK1 mRNA] (PMID 21768169)
- [Progesterone co-treated with Estradiol] inhibits the reaction [the compound results in decreased expression of PCK1 mRNA] (PMID 21768169)
- Progesterone inhibits the reaction [the compound results in decreased expression of PCK1 mRNA] (PMID 21768169)
- [the compound co-treated with Oleic Acid] results in increased expression of PDSS1 mRNA (PMID 30611723)
- [the compound co-treated with Oleic Acid] results in increased expression of PLIN2 mRNA (PMID 30611723)
- [the compound co-treated with Oleic Acid] results in decreased expression of PPARA mRNA (PMID 30611723)
- [the compound co-treated with Oleic Acid] results in increased expression of RABGGTB mRNA (PMID 30611723)
- [the compound co-treated with Oleic Acid] results in decreased expression of SCD mRNA (PMID 30611723)
- Estradiol inhibits the reaction [the compound results in decreased expression of SCD1 mRNA] (PMID 21768169)
- [Progesterone co-treated with Estradiol] inhibits the reaction [the compound results in decreased expression of SCD1 mRNA] (PMID 21768169)
- Progesterone inhibits the reaction [the compound results in decreased expression of SCD1 mRNA] (PMID 21768169)
- [the compound co-treated with Oleic Acid] results in decreased expression of SLC27A1 mRNA (PMID 30611723)
- [the compound co-treated with Oleic Acid] results in increased expression of SLC27A2 mRNA (PMID 30611723)
- [the compound co-treated with Oleic Acid] results in decreased expression of SREBF1 mRNA (PMID 30611723)
- Estradiol inhibits the reaction [the compound results in decreased expression of SREBF1 mRNA] (PMID 21768169)
- [Progesterone co-treated with Estradiol] inhibits the reaction [the compound results in decreased expression of SREBF1 mRNA] (PMID 21768169)
- Progesterone inhibits the reaction [the compound results in decreased expression of SREBF1 mRNA] (PMID 21768169)

Effects on cell and tissue processes:
- the compound promotes the reaction [[IL6 protein co-treated with HGF protein co-treated with TGFA protein] results in increased DNA biosynthetic process], in Hepatocytes, Cells, Cultured (PMID 27530964)
- [the compound results in increased susceptibility to Carbamazepine] which results in increased micronucleus organization, in Hep G2 Cells (PMID 36995427)
- the compound results in increased protein import into nucleus, in COS Cells (PMID 31312845)
- [the compound results in increased protein import into nucleus] which results in increased localization of NR1I3 protein mutant form, in COS Cells (PMID 31312845)

Compound: 6-(4-chlorophenyl)imidazo(2,1-b)(1,3)thiazole-5-carbaldehyde O-(3,4-dichlorobenzyl)oxime (MeSH C475093)
